SLC10A6, solute carrier family 10 (sodium/bile acid cotransporter), member 6 (Homo sapiens)

Lipid-related gene in the LIPID MAPS Proteome Database (LMP006673). Gene ID 345274. UniProt Q3KNW5.

Synonyms: SOAT
Alternate names: solute carrier family 10 member 6; sodium-dependent organic anion transporter; solute carrier family 10 (sodium/bile acid cotransporter family), member 6
Map Location: 4q21.3
Function: Transports sulfoconjugated steroid hormones, as well as taurolithocholic acid-3-sulfate and sulfoconjugated pyrenes in a sodium-dependent manner.
Ptm: Glycosylated.
Similarity: Belongs to the bile acid:sodium symporter (BASS) (TC 2.A.28) family.
Subcellular Location: Membrane ; Multi-pass membrane protein .
Tissue Specificity: Highly expressed in testis, placenta and pancreas. Moderately expressed in heart, lung and mammary gland. Weakly expressed in brain, colon, kidney, liver, ovary, prostate, small intestine, spleen and thymus.
Reactome pathways: Bile acid and bile salt metabolism; Recycling of bile acids and salts; SLC-mediated transmembrane transport; Transport of glucose and other sugars, bile salts and organic acids, metal ions and amine compounds
GO function: bile acid:sodium symporter activity (IEA); sodium-dependent organic anion transmembrane transporter activity (IEA)
GO process: sodium-dependent organic anion transport (IEA); transmembrane transport (TAS)
GO component: integral component of membrane (IEA); plasma membrane (TAS)
Domains: Bile acid:sodium symporter; Bile acid:sodium symporter/arsenical resistance protein Acr3